Atf1, activating transcription factor 1 (Macaca mulatta)
========================================================

Lipid-related gene in the LIPID MAPS Proteome Database (LMP013387). Gene ID 315305. UniProt Q5BK34.

Synonyms: Atf-1;
Alternate names: cyclic AMP-dependent transcription factor ATF-1;
Map Location: 7q36